MNXR171644: protein-ribulosamine 3-kinase

Reaction: N(6)-(D-psicosyl)-L-lysyl-[protein] + ATP = N(6)-(3-O-phospho-D-psicosyl)-L-lysyl-[protein] + ADP
Not balanced or not checked.
EC numbers: 2.7.1.172 (protein-ribulosamine 3-kinase)

The same reaction in each source database:
- Rhea 61392: N(6)-(D-psicosyl)-L-lysyl-[protein] + ATP = N(6)-(3-O-phospho-D-psicosyl)-L-lysyl-[protein] + ADP + H(+)
